Organism: Escherichia coli K-12 MG1655
EC: 1.1.5.3
Location: Cell inner membrane; Peripheral membrane protein.
General function: Involved in oxidoreductase activity
Specific function: Conversion of glycerol 3-phosphate to dihydroxyacetone. Uses fumarate or nitrate as electron acceptor

## Reactions
Glycerol 3-phosphate + a quinone => Dihydroxyacetone phosphate + a quinol

## Pathways
glycerol metabolism (PW000914); glycerol metabolism II (PW000915); glycerol metabolism III (sn-glycero-3-phosphoethanolamine) (PW000916); glycerol metabolism IV (glycerophosphoglycerol) (PW000917); glycerol metabolism V (glycerophosphoserine) (PW000918)

## Metabolites
2-Demethylmenaquinol 8; 2-Demethylmenaquinone 8; Dihydroxyacetone phosphate; FAD; FADH2; Glycerol 3-phosphate; Menaquinol 8; Ubiquinol-8; Ubiquinone-8

## Gene Ontology
Component: cell part; glycerol-3-phosphate dehydrogenase complex; macromolecular complex; membrane; plasma membrane; protein complex
Function: adenyl nucleotide binding; binding; catalytic activity; FAD or FADH2 binding; FMN binding; glycerol-3-phosphate dehydrogenase activity; nucleoside binding; nucleotide binding; oxidoreductase activity; oxidoreductase activity, acting on CH-OH group of donors; oxidoreductase activity, acting on the CH-OH group of donors, quinone or similar compound as acceptor; purine nucleoside binding
Process: alcohol metabolic process; alditol metabolic process; glycerol metabolic process; glycerol-3-phosphate metabolic process; metabolic process; oxidation reduction; polyol catabolic process; polyol metabolic process; small molecule metabolic process

## References
PMID 9278503, PMID 3286606, PMID 16738553, PMID 9205837

Protein: Anaerobic glycerol-3-phosphate dehydrogenase subunit A (glpA, b2241, UniProt P0A9C0); also called G-3-P dehydrogenase